2,2'-dihydroxyketocarotenoids biosynthesis (MetaCyc pathway; reactions matched in BKMS-react)

1. (3S,3'S)-astaxanthin + NADH + H+ + dioxygen = 2-hydroxyastaxanthin + NAD+ + H2O
   enzyme:  (EC 1.14.13)
   note: natural substrates
   ids: MetaCyc RXN-16436
2. 2-hydroxyastaxanthin + NADH + H+ + dioxygen = 2,3,2,3'-tetrahydroxy-beta,beta-carotene-4,4'-dione + NAD+ + H2O
   enzyme:  (EC 1.14.13)
   note: natural substrates
   ids: MetaCyc RXN-16437
3. adonixanthin + NADH + H+ + dioxygen = 2-hydroxyadonixanthin + NAD+ + H2O
   enzyme:  (EC 1.14.13)
   note: natural substrates
   ids: MetaCyc RXN-16439
4. 2-hydroxyadonixanthin + NADH + H+ + dioxygen = 2,3,2,3'-tetrahydroxy-beta,beta-caroten-4-one + NAD+ + H2O
   enzyme:  (EC 1.14.13)
   note: natural substrates
   ids: MetaCyc RXN-16440
5. canthaxanthin + NADH + H+ + dioxygen = 2-hydroxycanthaxanthin + NAD+ + H2O
   enzyme:  (EC 1.14.13)
   note: natural substrates
   ids: MetaCyc RXN-16442
6. 2-hydroxycanthaxanthin + NADH + H+ + dioxygen = 2,2'-dihydroxycanthaxanthin + NAD+ + H2O
   enzyme:  (EC 1.14.13)
   note: natural substrates
   ids: MetaCyc RXN-16443
Gene names in square brackets are Swiss-Prot proteins with that EC number.